Organism: Burkholderia mallei (strain NCTC 10247)

Sub-pathway: N-acetyl-alpha-D-glucosamine 1-phosphate from alpha-D-glucosamine 6-phosphate (route II)
Step 2 of 2: Bifunctional protein GlmU, gene glmU (BMA10247_2243), UniProt A3MND6, EC 2.7.7.23, 2.3.1.157
  alpha-D-glucosamine 1-phosphate + acetyl-CoA = N-acetyl-alpha-D-glucosamine 1-phosphate + CoA + H(+) [RHEA:13725]
  N-acetyl-alpha-D-glucosamine 1-phosphate + UTP + H(+) = UDP-N-acetyl-alpha-D-glucosamine + diphosphate [RHEA:13509]
  Cofactors: Mg(2+)
  Location: Cytoplasm
  Evidence for the pathway: by sequence model

Sub-pathway: UDP-N-acetyl-alpha-D-glucosamine from N-acetyl-alpha-D-glucosamine 1-phosphate
Step 1 of 1: Bifunctional protein GlmU, gene glmU (BMA10247_2243), UniProt A3MND6, EC 2.7.7.23, 2.3.1.157
  alpha-D-glucosamine 1-phosphate + acetyl-CoA = N-acetyl-alpha-D-glucosamine 1-phosphate + CoA + H(+) [RHEA:13725]
  N-acetyl-alpha-D-glucosamine 1-phosphate + UTP + H(+) = UDP-N-acetyl-alpha-D-glucosamine + diphosphate [RHEA:13509]
  Cofactors: Mg(2+)
  Location: Cytoplasm
  Function: Catalyzes the last two sequential reactions in the de novo biosynthetic pathway for UDP-N-acetylglucosamine (UDP-GlcNAc). The C-terminal domain catalyzes the transfer of acetyl group from acetyl coenzyme A to glucosamine-1-phosphate (GlcN-1-P) to produce N-acetylglucosamine-1-phosphate (GlcNAc-1-P), which is converted into UDP-GlcNAc by the transfer of uridine 5-monophosphate (from uridine 5-triphosphate), a reaction catalyzed by the N-terminal domain.
  Evidence for the pathway: by sequence model

Pathway: UDP-N-acetyl-alpha-D-glucosamine biosynthesis (nucleotide-sugar biosynthesis) in Burkholderia mallei (strain NCTC 10247).
